The (Bacillus Phage SPP1) Portal Protein 7 (PPP7) Family (TC 1.W.7)
============================================================

Transporter Classification Database family. Class 1: Channels/Pores; subclass 1.W: . Superfamily: Phage Portal Protein (PPP) Superfamily.

The (Bacillus Phage SPP1) Portal Protein 7 (PPP7) Family The Bacillus phage SSP1 protein forms the portal vertex of the capsid (Lebedev et al. 2007). This portal plays critical roles in head assembly, genome packaging, neck/tail attachment, and genome ejection. The portal protein multimerizes as a single ring-shaped homododecamer arranged around a central channel. and binds to the terminase subunits to form the packaging machine. It is necessary to ensure correct procapsid size during capsid assembly. Once the capsid is packaged with the DNA, the terminase complex is substituted by the connector proteins gp15. DNA molecules of B. subtilis phage SPP1 exhibit terminal redundancy and are partially circularly permuted (Morelli et al. 1979).